Reaction: Na(+) (MNXM27) [side 1] + L-pipecolate (MNXM684) [side 1] = Na(+) (MNXM27) [side 2] + L-pipecolate (MNXM684) [side 2]
Mass and charge balanced. Transport between compartments.
Compounds:
- Na(+) (MNXM27; chebi:29101), Na, charge 1, SMILES [Na+]
- L-pipecolate (MNXM684; chebi:61185), C6H11NO2, charge 0, SMILES O=C([O-])[C@@H]1CCCC[NH2+]1

The same reaction in each source database:
- BiGG: Sodium [extracellular] + L-pipecolic acid; piperidine-2-carboxylic acid [extracellular] = Sodium [cytosol] + L-pipecolic acid; piperidine-2-carboxylic acid [cytosol]
- BiGG: L-pipecolic acid; piperidine-2-carboxylic acid [peroxisome] + Sodium [peroxisome] = Sodium [cytosol] + L-pipecolic acid; piperidine-2-carboxylic acid [cytosol]
- Rhea: L-pipecolate(in) + Na(+)(in) = L-pipecolate(out) + Na(+)(out)
- VMH: Sodium [cytosol] + L-pipecolic acid [cytosol] => Sodium [extracellular] + L-pipecolic acid [extracellular]
- VMH: Sodium [cytosol] + L-pipecolic acid [cytosol] => L-pipecolic acid [peroxisome] + Sodium [peroxisome]

Names: Transport of L-Pipecolic Acid by Sodium Symport, Extracellular; Transport of L-Pipecolic Acid by Sodium Symport, Intracellular

Source identifiers: BiGG LPIPECOLt, BiGG LPIPECOLtx, Rhea 71387, VMH LPIPECOLt, VMH LPIPECOLtx
MetaNetX MNXR159440
